csbB to yfhO operon
Bacillus subtilis 168, SubtiWiki

Genes in order:
1. csbB (BSU_08600): lipoteichoic acid glycosyltransferase
2. yfhO (BSU_08610): glycosyltransferase

Sigma factor: sigB, sigX
